ModelSEED biochemistry: EC 1.20.4

9 reactions.

Arsenate + Glutaredoxin <=> Arsenite + Glutaredoxin disulfide
  glutharedoxin:arsenate oxidoreductase, rxn06961; EC 1.20.4.1; KEGG R05747; not balanced as written (MI:C:10/H:15/N:3/O:5/S:1)
H+ + Arsenate + Red-Glutaredoxins <=> H2O + Arsenite + Ox-Glutaredoxins
  glutharedoxin:arsenate oxidoreductase, rxn25858; EC 1.20.4.1; MetaCyc RXN-982; also called arsenate reductase (glutaredoxin)
H+ + Arsenate + Red-Glutaredoxins <=> H2O + Arsenite + Ox-Glutaredoxins
  glutharedoxin:arsenate oxidoreductase, rxn32694; EC 1.20.4.1; MetaCyc RXN-982; also called arsenate reductase (glutaredoxin); obsolete duplicate of rxn25858
2 GSH + H+ + Methylarsonate => H2O + Oxidized glutathione + Methylarsonite
  gluthathione:methylarsonate oxidoreductase, rxn04005; EC 1.20.4.2; dG'0 -44.5 +/- 1.6 kcal/mol (dGPredictor); KEGG R05748; Rhea 15969, 15970, 15971, 15972
2 GSH + Methylarsonate <=> Oxidized glutathione + Methylarsonite
  MMA(V) reductase, rxn06962; EC 1.20.4.2; dG'0 -11.2 +/- 1.6 kcal/mol (dGPredictor); MetaCyc 1.20.4.2-RXN; also called gluthathione:methylarsonate oxidoreductase; methylarsonate reductase; not balanced as written (MI:H:-1/O:-1|CI:1)
Methylarsonite => 2 GSH + Methylarsonate
  unnamed reaction, rxn46748; EC 1.20.4.2; MetaCyc 1.20.4.2-RXN; not balanced as written (MI:C:-20/H:-31/N:-6/O:-13/S:-2|CI:3)
arseno-mycothiol + Mycoredoxins <=> Arsenite + Mycothiol-mycoredoxin-mixed-disulfides
  mycoredoxin, rxn21473; EC 1.20.4.3; MetaCyc RXN-11189; also called Mrx1; MrxI; arseno-mycothiol:mycoredoxin oxidoreductase; not balanced as written (CPDFORMERROR)
arseno-mycothiol + L-Cysteine-Desulfurases <=> Arsenite + Mycothiol-mycoredoxin-mixed-disulfides
  unnamed reaction, rxn42656; EC 1.20.4.3; MetaCyc RXN-11189
H+ + Arsenate + Red-Thioredoxin <=> H2O + Arsenite + Ox-Thioredoxin
  arsenate reductase (thioredoxin) activity, rxn40605; EC 1.20.4.4; MetaCyc RXN-10737